Organism: Synechococcus sp. (strain CC9902)

Member: N-acetylmuramic acid 6-phosphate etherase, gene murQ (Syncc9902_1095), UniProt Q3AXW8, EC 4.2.1.126
  N-acetyl-D-muramate 6-phosphate + H2O = N-acetyl-D-glucosamine 6-phosphate + (R)-lactate [RHEA:26410]
  Evidence for the pathway: by sequence model

Pathway: N-acetylmuramate degradation (amino-sugar metabolism) in Synechococcus sp. (strain CC9902).
